nitrate reduction VIIIb (dissimilatory)

Organisms with evidence: Synechococcus elongatus PCC 7942 = FACHB-805, Arabidopsis thaliana, Saccharomyces cerevisiae, Escherichia coli str. K-12 substr. MG1655, Homo sapiens
Source: MetaCyc

Reaction steps:
1. a ubiquinone [out] + NADH + H+ => an ubiquinol [out] + NAD+ (EC 1.6.5.9; RXN0-5330)
   enzyme: NADH dehydrogenase [Synechococcus elongatus], encoded by ndhA (Synpcc7942_1343) + ndhB (Synpcc7942_1415) + ndhC (Synpcc7942_1180) + ndhE (Q31NJ3) + ndhG (Q31NJ4) + ndhL (Synpcc7942_0413) + ndhN (Synpcc7942_2234) + ndhM (Synpcc7942_1982) + ndhK (Synpcc7942_1181) + ndhJ (Synpcc7942_1182) + ndhI (Synpcc7942_1344) + ndhH (Synpcc7942_1743)
   enzyme: NADH-ubiquinone oxidoreductase [Arabidopsis thaliana], encoded by at5g37510 (At5g37510) + at5g08530 (At5g08530) + at2g20360 (At2g20360) + at4g02580 (At4g02580) + TYKY (At1g79010) + at5g11770 (At5g11770) + at5g67590 (At5g67590) + at2g33220 (At2g33220) + at3g03100 (At3g03100) + at2g02050 (At2g02050) + at4g16450 (O23489) + at2g47690 (At2g47690) + at3g08610 (At3g08610) + at5g52840 (At5g52840) + NAD9 (AtMg00070) + at1g49140 (At1g49140) + NAD7 (AtMg00510) + NAD5c (AtMg00060/AtMg00513/AtMg00665) + NAD1a (AtMg00516/AtMg01120/AtMg01275) + at3g47930 (At3g47930) + at5g66510 (At5g66510) + at1g47260 (At1g47260) + at3g48680 (At3g48680) + at5g63510 (At5g63510) + at3g57785 (Q8L3S7) + at2g42310 (Q9SLC8) + at2g27730 (At2g27730) + at2g31490 (Q9SIQ8) + at4g20150 (Q94AL6); activated by amobarbital (allosteric), rotenone (allosteric); located in mitochondrion
   enzyme: NADH:ubiquinone oxidoreductase (internal) [Saccharomyces cerevisiae], encoded by NDI1 (YML120C); inhibited by flavone (uncompetitive), AMP (competitive)
   enzyme: NADH:ubiquinone oxidoreductase 2 (external) [Saccharomyces cerevisiae], encoded by NDE2 (YDL085W); located in mitochondrial inner membrane
   enzyme: NADH:ubiquinone oxidoreductase [Escherichia coli], encoded by ndh (b1109); cofactors: FAD, Cu+, Mg2+; located in inner membrane (sensu Gram-negative Bacteria)
   enzyme: proton-translocating NADH-quinone oxidoreductase [Synechococcus elongatus], encoded by ndhF1 (Q31LR2) + ndhD1 (Synpcc7942_1976) + ndhA (Synpcc7942_1343) + ndhB (Synpcc7942_1415) + ndhC (Synpcc7942_1180) + ndhE (Q31NJ3) + ndhG (Q31NJ4) + ndhL (Synpcc7942_0413) + ndhN (Synpcc7942_2234) + ndhM (Synpcc7942_1982) + ndhK (Synpcc7942_1181) + ndhJ (Synpcc7942_1182) + ndhI (Synpcc7942_1344) + ndhH (Synpcc7942_1743)
   enzyme: NADH:ubiquinone oxidoreductase 1 (external) [Saccharomyces cerevisiae], encoded by NDE1 (YMR145C); located in mitochondrial inner membrane
   enzyme: NADH:ubiquinone oxidoreductase (H+-transporting) [Escherichia coli], encoded by nuoA (b2288) + nuoH (b2282) + nuoJ (b2280) + nuoK (b2279) + nuoL (b2278) + nuoM (b2277) + nuoN (b2276) + nuoI (b2281) + nuoG (b2283) + nuoF (b2284) + nuoE (b2285) + nuoC (b2286) + nuoB (b2287); cofactors: Mg2+, a [2Fe-2S] iron-sulfur cluster, a [4Fe-4S] iron-sulfur cluster, Ca2+; activated by K+; inhibited by myxothiazol, piericidin A, o-phenanthroline, capsaicin, 3-undecyl-2-hydroxyl-1,4-naphthoquinone, Zn2+ (mixed), NAD+ (competitive), La3+; located in inner membrane (sensu Gram-negative Bacteria)
   enzyme: quinone reductase [Arabidopsis thaliana], encoded by at3g12260
   enzyme: quinone reductase [Homo sapiens], encoded by NDUFC2 (HLC1); located in mitochondrial inner membrane, mitochondrion, cytoplasm
   enzyme: quinone reductase [Homo sapiens], encoded by NDUFC1 (O43677), NDUFB2 (O95178), NDUFB3 (O43676), NDUFB9 (Q9Y6M9), NDUFB10 (O96000), NDUFB11 (UNQ111/PRO1064), NDUFA2 (O43678), NDUFA3 (O95167), NDUFA5 (Q16718), NDUFA6 (P56556), NDUFA7 (O95182), NDUFA11 (Q86Y39), NDUFS4 (O43181), NDUFS6 (O75380), NDUFV2 (P19404); located in mitochondrial inner membrane, mitochondrion
   enzyme: quinone reductase [Homo sapiens], encoded by NDUFB1 (O75438), NDUFS3 (O75489); located in nuclear lumen, mitochondrial inner membrane, mitochondrion
   enzyme: quinone reductase [Homo sapiens], encoded by NDUFB4 (O95168); located in nuclear membrane, mitochondrial inner membrane, mitochondrion
   enzyme: quinone reductase [Homo sapiens], encoded by NDUFB5 (O43674), NDUFB6 (O95139), NDUFS2 (O75306), NDUFV3 (P56181); located in mitochondrial inner membrane, mitochondrion, nuclear lumen
   enzyme: quinone reductase [Homo sapiens], encoded by NDUFB7 (P17568), NDUFA8 (P51970), NDUFS5 (O43920); located in mitochondrial intermembrane space, mitochondrial inner membrane, mitochondrion
   enzyme: quinone reductase [Homo sapiens], encoded by NDUFB8 (O95169); located in endoplasmic reticulum, mitochondrial inner membrane, mitochondrion
   enzyme: quinone reductase [Homo sapiens], encoded by NDUFA1 (O15239), NDUFA12 (Q9UI09), NDUFV1 (P49821); located in cytosol, mitochondrial inner membrane, mitochondrion
   enzyme: quinone reductase [Homo sapiens], encoded by NDUFA4L2 (Q9NRX3), MT-ND2 (P03891), MT-ND3 (P03897), MT-ND4 (P03905), MT-ND4L (P03901), MT-ND6 (P03923); located in mitochondrion, mitochondrial inner membrane
   enzyme: quinone reductase [Homo sapiens], encoded by NDUFA9 (Q16795); located in mitochondrial membrane, mitochondrial lumen, mitochondrion, nuclear lumen
   enzyme: quinone reductase [Homo sapiens], encoded by NDUFA10 (O95299); located in cytoplasm, membrane, mitochondrial lumen, mitochondrion
   enzyme: quinone reductase [Homo sapiens], encoded by NDUFA13 (CDA016); located in mitochondrial inner membrane, mitochondrion, cytoplasm, nuclear lumen, nucleus
   enzyme: quinone reductase [Homo sapiens], encoded by NDUFAB1 (O14561); located in mitochondrial membrane, cytosol, mitochondrial lumen, mitochondrion, nuclear lumen
   enzyme: quinone reductase [Homo sapiens], encoded by MT-ND1 (P03886), MT-ND5 (P03915); located in flagellum, mitochondrial inner membrane, mitochondrion
   enzyme: quinone reductase [Homo sapiens], encoded by NDUFS1 (P28331); located in plasma membrane (sensu Animalia), mitochondrial intermembrane space, mitochondrial inner membrane, mitochondrion
   enzyme: quinone reductase [Homo sapiens], encoded by NDUFS7 (O75251); located in plasma membrane (sensu Animalia), flagellum, mitochondrial inner membrane, mitochondrion
   enzyme: quinone reductase [Homo sapiens], encoded by NDUFS8 (O00217); located in membrane, mitochondrion
   enzyme: quinone reductase [Synechococcus elongatus], encoded by cupS (Q8VPV6), cupA (Q8VPV7), ndhF3 (Q8VPV9), ndhD3 (Q31LE7)
2. an ubiquinol + 2 H+ + nitrate => a ubiquinone + 2 H+ [out] + nitrite + H2O (EC 1.7.5.1; RXN0-7124)
   enzyme: ubiquinol:nitrate oxidoreductase [Escherichia coli], encoded by narG (b1224) + narH (b1225) + narI (b1227); located in inner membrane (sensu Gram-negative Bacteria)

Genes (113): ndhA, ndhB, ndhC, ndhE, ndhG, ndhL, ndhN, ndhM, ndhK, ndhJ, ndhI, ndhH, at5g37510, at5g08530, at2g20360, at4g02580, TYKY, at5g11770, at5g67590, at2g33220, at3g03100, at2g02050, at4g16450, at2g47690, at3g08610, at5g52840, NAD9, at1g49140, NAD7, NAD5c, NAD1a, at3g47930, at5g66510, at1g47260, at3g48680, at5g63510, at3g57785, at2g42310, at2g27730, at2g31490, at4g20150, NDI1, NDE2, ndh, ndhF1, ndhD1, NDE1, nuoA, nuoH, nuoJ, nuoK, nuoL, nuoM, nuoN, nuoI, nuoG, nuoF, nuoE, nuoC, nuoB, at3g12260, NDUFC2, NDUFC1, NDUFB1, NDUFB2, NDUFB3, NDUFB4, NDUFB5, NDUFB6, NDUFB7, NDUFB8, NDUFB9, NDUFB10, NDUFB11, NDUFA1, NDUFA2, NDUFA3, NDUFA4L2, NDUFA5, NDUFA6, NDUFA7, NDUFA8, NDUFA9, NDUFA10, NDUFA11, NDUFA12, NDUFA13, NDUFAB1, MT-ND1, MT-ND2, MT-ND3, MT-ND4, MT-ND4L, MT-ND5, MT-ND6, NDUFS1, NDUFS2, NDUFS3, NDUFS4, NDUFS5, NDUFS6, NDUFS7, NDUFS8, NDUFV1, NDUFV2, NDUFV3, cupS, cupA, ndhF3, ndhD3, narG, narH, narI

Identifier: PWY0-1573
Synonyms: NADH to nitrate reductase electron transfer
Pathway class: Anaerobic Respiration; Electron Transfer Chains; Nitrate Reduction
Expected taxonomic range: Bacteria
